One subsystem of OptFlux repository model iNJ661m, a genome-scale metabolic model of Mycobacterium tuberculosis H37Rv: 41 reactions and 19 genes.

- 2 ATP + L-Glutamine + H2O + Bicarbonate -> 2 ADP + Carbamoyl-phosphate + L-Glutamate + 2 H + Phosphate in the cytoplasm. carbamoyl phosphate synthase glutamine hydrolysing (EC 6.3.5.5), encoded by carA.
- L-Aspartate + Carbamoyl-phosphate -> N-Carbamoyl-L-aspartate + H + Phosphate in the cytoplasm. aspartate carbamoyltransferase (EC 2.1.3.2), encoded by pyrB.
- S-Dihydroorotate + H2O <-> N-Carbamoyl-L-aspartate + H in the cytoplasm. dihydroorotase (EC 3.5.2.3), encoded by pyrC.
- ATP + CMP <-> ADP + CDP in the cytoplasm. cytidylate kinase CMP (EC 2.7.4.14, 2.7.4.25), encoded by cmk.
- ATP + CDP <-> ADP + CTP in the cytoplasm. nucleoside diphosphate kinase ATPCDP (EC 2.7.4.6), encoded by ndkA.
- CTP + H2O + H -> Ammonium + UTP in the cytoplasm. dCTP deaminase (EC 3.5.4.13), encoded by dcd.
- ATP + Ammonium + UTP -> ADP + CTP + 2 H + Phosphate in the cytoplasm. CTP synthase NH3 (EC 6.3.4.2), encoded by pyrG.
- CTP + H2O -> CMP + H + Diphosphate in the cytoplasm. Nucleoside triphosphate pyrophosphorylase ctp (EC 3.6.1.65, 3.6.1.8, 3.6.1.9), no gene assigned.
- ATP + L-Glutamine + H2O + UTP -> ADP + CTP + L-Glutamate + 2 H + Phosphate in the cytoplasm. CTP synthase glutamine (EC 6.3.4.2), encoded by pyrG.
- ATP + UDP <-> ADP + UTP in the cytoplasm. nucleoside diphosphate kinase ATPUDP (EC 2.7.4.6), encoded by ndkA.
- Reduced-thioredoxin + UTP -> dUTP + H2O + Oxidized-thioredoxin in the cytoplasm. ribonucleoside triphosphate reductase UTP (EC 1.17.4.2), no gene assigned.
- dUTP + H2O -> dUMP + H + Diphosphate in the cytoplasm. dUTP diphosphatase (EC 3.6.1.-, 3.6.1.23, 3.6.1.9), encoded by dut.
- dUMP + H2O -> Deoxyuridine + Phosphate in the cytoplasm. 5 nucleotidase dUMP (EC 3.1.3.5, 3.1.3.89), no gene assigned.
- ATP + Deoxyuridine -> ADP + dUMP + H in the cytoplasm. deoxyuridine kinase ATPDeoxyuridine (EC 2.7.1.145, 2.7.1.21), no gene assigned.
- dUMP + 5-10-Methylenetetrahydrofolate -> 7-8-Dihydrofolate + dTMP in the cytoplasm. thymidylate synthase (EC 2.1.1.45), encoded by thyX or thyA.
- ATP + dTMP <-> ADP + dTDP in the cytoplasm. dTMP kinase (EC 2.7.4.12, 2.7.4.13, 2.7.4.9), encoded by tmk.
- ATP + dTDP <-> ADP + dTTP in the cytoplasm. nucleoside diphosphate kinase ATPdTDP (EC 2.7.4.6), encoded by ndkA.
- ATP + dUMP <-> ADP + dUDP in the cytoplasm. uridylate kinase dUMP (EC 2.7.4.13, 2.7.4.4, 2.7.4.9), no gene assigned.
- ATP + dUDP <-> ADP + dUTP in the cytoplasm. nucleoside diphosphate kinase ATPdUDP (EC 2.7.4.6), encoded by ndkA.
- Deoxyuridine + Phosphate <-> 2-Deoxy-D-ribose-1-phosphate + Uracil in the cytoplasm. deoxyuridine phosphorylase (EC 2.4.2.1, 2.4.2.2, 2.4.2.3), no gene assigned.
- 5-Phospho-alpha-D-ribose-1-diphosphate + Uracil -> Diphosphate + UMP in the cytoplasm. uracil phosphoribosyltransferase (EC 2.4.2.9), encoded by upp.
- H2O + UMP -> Phosphate + Uridine in the cytoplasm. 5 nucleotidase UMP (EC 3.1.3.5), no gene assigned.
- GTP + Uridine -> GDP + H + UMP in the cytoplasm. uridine kinase GTPUridine (EC 2.7.1.48), no gene assigned.
- ATP + UMP <-> ADP + UDP in the cytoplasm. UMP kinase (EC 2.7.4.14, 2.7.4.22, 2.7.4.4), encoded by cmk.
- alpha-D-Ribose-5-phosphate + Uracil <-> H2O + Pseudouridine-5-phosphate in the cytoplasm. yUMP synthetase, encoded by truB and truA.
- H + Nicotinamide-adenine-dinucleotide-phosphate-reduced + Oxidized-thioredoxin -> Nicotinamide-adenine-dinucleotide-phosphate + Reduced-thioredoxin in the cytoplasm. thioredoxin reductase NADPH (EC 1.6.4.5, 1.8.1.9), encoded by trxB2.
- ATP + dCMP <-> ADP + dCDP in the cytoplasm. cytidylate kinase dCMP (EC 2.7.4.13, 2.7.4.14, 2.7.4.25), encoded by cmk.
- ATP + dCDP <-> ADP + dCTP in the cytoplasm. nucleoside diphosphate kinase ATPdCDP (EC 2.7.4.6), encoded by ndkA.
- dCTP + H2O + H -> dUTP + Ammonium in the cytoplasm. dCTP deaminase (EC 3.5.4.13), encoded by dcd.
- Deoxycytidine + H2O + H -> Deoxyuridine + Ammonium in the cytoplasm. deoxycytidine deaminase (EC 3.5.4.5), no gene assigned.
- S-Dihydroorotate + Ubiquinone-8 -> Orotate + Ubiquinol-8 in the cytoplasm. dihydoorotic acid dehydrogenase quinone8, encoded by pyrD.
- S-Dihydroorotate + Menaquinone-6 <-> Menaquinol-6 + Orotate in the cytoplasm. dihydroorotic acid dehydrogenase menaquinone 6 (EC 1.3.3.1), encoded by pyrD.
- Orotidine-5-phosphate + Diphosphate <-> Orotate + 5-Phospho-alpha-D-ribose-1-diphosphate in the cytoplasm. orotate phosphoribosyltransferase (EC 2.4.2.10), encoded by pyrE.
- S-Dihydroorotate + Menaquinone-8 -> Menaquinol-8 + Orotate in the cytoplasm. dihydroorotic acid menaquinone 8, encoded by pyrD.
- ATP + GDP <-> ADP + GTP in the cytoplasm. nucleoside diphosphate kinase ATPGDP (EC 2.7.4.6), encoded by ndkA.
- ATP + dGDP <-> ADP + dGTP in the cytoplasm. nucleoside diphosphate kinase ATPdGDP (EC 2.7.4.6), encoded by ndkA.
- ATP + dADP <-> ADP + dATP in the cytoplasm. nucleoside diphosphate kinase ATPdADP (EC 2.7.4.6), encoded by ndkA.
- ATP + IDP <-> ADP + ITP in the cytoplasm. nucleoside diphosphate kinase ATPIDP (EC 2.7.4.6), encoded by ndkA.
- CMP + H2O -> Cytidine + Phosphate in the cytoplasm. 5 nucleotidase CMP (EC 3.1.3.5, 3.1.3.91), no gene assigned.
- Cytidine + H2O + H -> Ammonium + Uridine in the cytoplasm. cytidine deaminase (EC 3.5.4.5), encoded by cdd.
- H + Orotidine-5-phosphate -> CO2 + UMP in the cytoplasm. orotidine 5 phosphate decarboxylase (EC 4.1.1.23), encoded by pyrF.

Subsystem: Pyrimidine Metabolism